GFRA1
Organism: Homo sapiens
Protein name: GDNF family receptor alpha-1

Receptors in cell-cell communication lists:
1. TREM2 (Triggering receptor expressed on myeloid cells 2): listed by Cellinker (via LIANA)